VX-agent
Cavia, Comparative Toxicogenomics Database, MeSH C009680

VX-agent results in decreased activity of protein:
- ACHE (PMID 19763542)
